Phosphatidylglycerophosphate (hexadecanoyl, tuberculostearoyl, C16:0, C19:0) (cpd16011) in ModelSEED biochemistry

formula C41H80O13P2, charge -2, mass 842.0

BiGG pgp160190

Formed in:
- Glycerol-3-phosphate + cdp diacylglycerol (C16:0, C19:0) <=> CMP + Phosphatidylglycerophosphate (hexadecanoyl, tuberculostearoyl, C16:0, C19:0) (rxn10694)
Consumed in:
- H2O + Phosphatidylglycerophosphate (hexadecanoyl, tuberculostearoyl, C16:0, C19:0) <=> Phosphate + H+ + Phosphatidylglycerol (hexadecanoyl, methylstearoyl) (rxn10676)